Pathway: thiamine diphosphate biosynthesis
Organism: Chlorobaculum parvum (strain DSM 263 / NCIMB 8327) (Chlorobium vibrioforme subsp. thiosulfatophilum)

Class: Cofactor biosynthesis

Member: Phosphomethylpyrimidine synthase, gene thiC (Cpar_1540), UniProt B3QPT5, EC 4.1.99.17
  5-amino-1-(5-phospho-beta-D-ribosyl)imidazole + S-adenosyl-L-methionine = 4-amino-2-methyl-5-(phosphooxymethyl)pyrimidine + CO + 5'-deoxyadenosine + formate + L-methionine + 3 H(+) [RHEA:24840]
  Cofactors: [4Fe-4S] cluster
  Evidence for the pathway: by sequence model
Member: Thiazole synthase, gene thiG (Cpar_0670), UniProt B3QMD7, EC 2.8.1.10
  [ThiS sulfur-carrier protein]-C-terminal-Gly-aminoethanethioate + 2-iminoacetate + 1-deoxy-D-xylulose 5-phosphate = [ThiS sulfur-carrier protein]-C-terminal Gly-Gly + 2-[(2R,5Z)-2-carboxy-4-methylthiazol-5(2H)-ylidene]ethyl phosphate + 2 H2O + H(+) [RHEA:26297]
  Location: Cytoplasm
  Function: Catalyzes the rearrangement of 1-deoxy-D-xylulose 5-phosphate (DXP) to produce the thiazole phosphate moiety of thiamine. Sulfur is provided by the thiocarboxylate moiety of the carrier protein ThiS. In vitro, sulfur can be provided by H(2)S.
  Evidence for the pathway: by sequence model

Sub-pathway: thiamine phosphate from 4-amino-2-methyl-5-diphosphomethylpyrimidine and 4-methyl-5-(2-phosphoethyl)-thiazole
Step 1 of 1: Thiamine-phosphate synthase, gene thiE (Cpar_1118), UniProt B3QNM2, EC 2.5.1.3
  2-[(2R,5Z)-2-carboxy-4-methylthiazol-5(2H)-ylidene]ethyl phosphate + 4-amino-2-methyl-5-(diphosphooxymethyl)pyrimidine + 2 H(+) = thiamine phosphate + CO2 + diphosphate [RHEA:47844]
  2-(2-carboxy-4-methylthiazol-5-yl)ethyl phosphate + 4-amino-2-methyl-5-(diphosphooxymethyl)pyrimidine + 2 H(+) = thiamine phosphate + CO2 + diphosphate [RHEA:47848]
  4-methyl-5-(2-phosphooxyethyl)-thiazole + 4-amino-2-methyl-5-(diphosphooxymethyl)pyrimidine + H(+) = thiamine phosphate + diphosphate [RHEA:22328]
  Cofactors: Mg(2+)
  Function: Condenses 4-methyl-5-(beta-hydroxyethyl)thiazole monophosphate (THZ-P) and 2-methyl-4-amino-5-hydroxymethyl pyrimidine pyrophosphate (HMP-PP) to form thiamine monophosphate (TMP).
  Evidence for the pathway: by sequence model
